A tailoring enzyme of natural product biosynthesis.

Cofactors: FAD, NAD
Carbazole halogenase.

Reaction 1: halogenation. C-4 chlorination of carbazole
  COc1ccc2[nH]c3ccccc3c2c1 => COc1ccc2[nH]c3ccccc3c2c1Cl (C-4 chlorination of 3-methoxycarbazole) [intermediate]
  Oc1ccc2[nH]c3ccccc3c2c1 => Oc1ccc2[nH]c3ccccc3c2c1Cl (C-4 chlorination of 3-hydroxycarbazole) [intermediate]
  COc1ccc2[nH]c3ccc(OC)cc3c2c1 => COc1ccc2[nH]c3ccc(OC)c(Cl)c3c2c1 (C-4 chlorination of 3,6-dimethoxycarbazole) [intermediate]
  reaction SMARTS: [#6:1]1:[#6:13]:[#6:12]2:[#6:4](:[#7:5]:[#6:6]3:[#6:11]:2:[#6:10]:[#6:9]:[#6:8]:[#6:7]:3):[#6:3]:[#6:2]:1>>[#6:1]1:[#6:13](-[Cl]):[#6:12]2:[#6:4](:[#7:5]:[#6:6]3:[#6:11]:2:[#6:10]:[#6:9]:[#6:8]:[#6:7]:3):[#6:3]:[#6:2]:1
  evidence: Heterologous expression, In vitro assay, Knock-out studies; doi:10.1021/acs.orglett.5c04621
Reaction 2: halogenation. C-6 chlorination of carbazole
  On1c2ccccc2c2ccccc21 => On1c2ccccc2c2cc(Cl)ccc21 (C-6 chlorination of N-hydroxycarbazole) [intermediate]
  reaction SMARTS: [#6:1]1:[#6:13]:[#6:12]2:[#6:4](:[#7:5]:[#6:6]3:[#6:11]:2:[#6:10]:[#6:9]:[#6:8]:[#6:7]:3):[#6:3]:[#6:2]:1>>[#6:1]1(-[Cl]):[#6:13]:[#6:12]2:[#6:4](:[#7:5]:[#6:6]3:[#6:11]:2:[#6:10]:[#6:9]:[#6:8]:[#6:7]:3):[#6:3]:[#6:2]:1
  evidence: Knock-out studies; doi:10.1021/acs.orglett.5c04621

References: doi:10.1021/acs.orglett.5c04621

The enzyme is CczH, Halogenase (MITE MITE0000508; uniprot A0A367F480, genpept YAS72840.1).